Excessive reactive oxygen species leading to growth inhibition via protein oxidation and cell injury/death
Adverse outcome pathway 596, AOP-Wiki. Short name: ROS leading to growth inhibition via protein oxidation and cell injury/death

Events in order:
1. Molecular initiating event: Increase, Reactive oxygen species [cellular level]
2. Key event: Increase, Oxidative Stress [molecular level]
3. Key event: Increase, Protein oxidation [molecular level]
4. Key event: Decrease, Coupling of oxidative phosphorylation [cellular level]
5. Key event: Decrease, Adenosine triphosphate pool [cellular level]
6. Key event: Increase, Cell injury/death [cellular level]
7. Adverse outcome: Decrease, Growth [individual level]

Causal links:
- Increase, Reactive oxygen species leads to Increase, Oxidative Stress (adjacent, evidence high)
- Increase, Oxidative Stress leads to Increase, Protein oxidation (adjacent, evidence high)
- Increase, Protein oxidation leads to Decrease, Coupling of oxidative phosphorylation (adjacent)
- Decrease, Coupling of oxidative phosphorylation leads to Decrease, Adenosine triphosphate pool (adjacent)
- Decrease, Adenosine triphosphate pool leads to Increase, Cell injury/death (adjacent)
- Increase, Cell injury/death leads to Decrease, Growth (adjacent)

Regulatory relevance (Decrease, Growth):
Growth is a regulatory relevant chronic toxicity endpoint for almost all organisms. Multiple OECD test guidelines have included growth either as a main endpoint of concern, or as an additional endpoint to be considered in the toxicity assessments. Relevant test guidelines include, but not only limited to:
-Test No. 201: Freshwater Alga and Cyanobacteria, Growth Inhibition Test
-Test No. 208: Terrestrial Plant Test: Seedling Emergence and Seedling Growth Test
-Test No. 211: Daphnia magna Reproduction Test
-Test No. 212: Fish, Short-term Toxicity Test on Embryo and Sac-Fry Stages
-Test No. 215: Fish, Juvenile Growth Test
-Test No. 221: Lemna sp. Growth Inhibition Test
-Test No. 228: Determination of Developmental Toxicity to Dipteran Dung Flies (Scathophaga stercoraria L. (Scathophagidae), Musca autumnalis De Geer (Muscidae))
-Test No. 241: The Larval Amphibian Growth and Development Assay (LAGDA)
-Test No. 407: Repeated Dose 28-day Oral Toxicity Study in Rodents
-Test No. 408: Repeated Dose 90-Day Oral Toxicity Study in Rodents
-Test No. 416: Two-Generation Reproduction Toxicity
-Test No. 422: Combined Repeated Dose Toxicity Study with the Reproduction/Developmental Toxicity Screening Test
-Test No. 443: Extended One-Generation Reproductive Toxicity Study
-Test No. 453: Combined Chronic Toxicity/Carcinogenicity Studies

Known modulating factors:
Modulating Factor (MF) | Influence or Outcome | KER(s) involved
| |